Lidocaine
Equus caballus, Comparative Toxicogenomics Database, MeSH D008012

Interactions in context:
- Lidocaine inhibits the reaction [lipopolysaccharide, Escherichia coli O111 B4 results in increased expression of IL1B mRNA] (PMID 32471037)
- Lidocaine inhibits the reaction [lipopolysaccharide, Escherichia coli O111 B4 results in increased expression of NOS2 mRNA] (PMID 32471037)
- Lidocaine inhibits the reaction [lipopolysaccharide, Escherichia coli O111 B4 results in increased expression of TNF mRNA] (PMID 32471037)
- Lidocaine inhibits the reaction [lipopolysaccharide, Escherichia coli O111 B4 results in increased expression of TNF protein] (PMID 32471037)

Effects on cell and tissue processes:
- Lidocaine inhibits the reaction [lipopolysaccharide, Escherichia coli O111 B4 results in increased positive regulation of nitric oxide biosynthetic process], in Leukocytes, Mononuclear, Macrophages, Cells, Cultured (PMID 32471037)
